Organism: Homo sapiens
Source: UniProt tissue, tissue

Members (23):
TAS2R1, TAS2R10, TAS2R13, TAS2R14, TAS2R19, TAS2R20, TAS2R3, TAS2R30, TAS2R31, TAS2R38, TAS2R39, TAS2R4, TAS2R40, TAS2R41, TAS2R43, TAS2R45, TAS2R46, TAS2R5, TAS2R50, TAS2R60, TAS2R7, TAS2R8, TAS2R9

Category: Subsets of taste receptor cells of the tongue